Reaction: an N-acylsphing-4-enine (MNXM1364138) + CoA (MNXM727276) = sphing-4-enine (MNXM1364421) + a fatty acyl-CoA (MNXM1371183)
Not balanced or not checked.
Compounds:
- an N-acylsphing-4-enine (MNXM1364138; chebi:52639), C19H36NO3*, charge 0, SMILES [*]C(=O)N[C@@H](CO)[C@H](O)/C=C/CCCCCCCCCCCCC
- CoA (MNXM727276; chebi:57287), C21H32N7O16P3S, charge -4, SMILES CC(C)(COP(=O)([O-])OP(=O)([O-])OC[C@H]1O[C@@H](N2C=NC3=C2N=CN=C3N)[C@H](O)[C@@H]1OP(=O)([O-])[O-])[C@@H](O)C(=O)NCCC(=O)NCCS
- sphing-4-enine (MNXM1364421; chebi:57756), C18H38NO2, charge 1, SMILES CCCCCCCCCCCCC/C=C/[C@@H](O)[C@@H]([NH3+])CO
- a fatty acyl-CoA (MNXM1371183; chebi:77636), C22H31N7O17P3S*, charge -4, SMILES [*]C(=O)SCCNC(=O)CCNC(=O)[C@H](O)C(C)(C)COP(=O)([O-])OP(=O)([O-])OC[C@H]1O[C@@H](N2C=NC3=C2N=CN=C3N)[C@H](O)[C@@H]1OP(=O)([O-])[O-]

The same reaction in each source database:
- Rhea: sphing-4-enine + a fatty acyl-CoA = an N-acylsphing-4-enine + CoA + H(+)

Names: sphingosine N-acyltransferase
EC numbers: 2.3.1.24 (sphingosine N-acyltransferase)
Source identifiers: Rhea 23768
MetaNetX MNXR166299
